Reaction: 1,3-Diphenyl-1,2-propanediol (MNXM1133041) = 2-Benzyl-3-phenyloxirane (MNXM1133042) + H2O (WATER)
Mass and charge balanced.

The same reaction in each source database:
- SABIO-RK: H2O + 2-Benzyl-3-phenyloxirane = 1,3-Diphenyl-1,2-propanediol

Names: soluble epoxide hydrolase
EC numbers: 3.3.2.10 (soluble epoxide hydrolase)
Source identifiers: SABIO-RK 15539
MetaNetX MNXR194971
